MNXR152841: Acyl CoA oxidase octadecanoyl CoA peroxisomal

Reaction: octadecanoyl-CoA + O2 = (2E)-octadecenoyl-CoA + H2O2
Mass and charge balanced.
Compounds:
- octadecanoyl-CoA (MNXM1104352; chebi:57394), C39H66N7O17P3S, charge -4, SMILES CCCCCCCCCCCCCCCCCC(=O)SCCNC(=O)CCNC(=O)[C@H](O)C(C)(C)COP(=O)([O-])OP(=O)([O-])OC[C@H]1O[C@@H](N2C=NC3=C2N=CN=C3N)[C@H](O)[C@@H]1OP(=O)([O-])[O-]
- O2 (MNXM735438; chebi:15379), O2, charge 0, SMILES O=O
- (2E)-octadecenoyl-CoA (MNXM1104783; chebi:71412), C39H64N7O17P3S, charge -4, SMILES CCCCCCCCCCCCCCC/C=C/C(=O)SCCNC(=O)CCNC(=O)[C@H](O)C(C)(C)COP(=O)([O-])OP(=O)([O-])OC[C@H]1O[C@@H](N2C=NC3=C2N=CN=C3N)[C@H](O)[C@@H]1OP(=O)([O-])[O-]
- H2O2 (MNXM732620; chebi:16240), H2O2, charge 0, SMILES [H]OO[H]
EC numbers: 1.3.3.6 (acyl-CoA oxidase)

The same reaction in each source database:
- BiGG ACOAO8p (Acyl CoA oxidase octadecanoyl CoA peroxisomal): Hydrogen peroxide + Trans-Octadec-2-enoyl-CoA = O2 O2 + Stearoyl-CoA (n-C18:0CoA)
- Rhea 38971: octadecanoyl-CoA + O2 = (2E)-octadecenoyl-CoA + H2O2
- SABIO-RK 6545: O2 + Stearoyl-CoA = H2O2 + trans-2-Octadecenoyl-CoA
- ModelSEED rxn09475 (acyl-CoA oxidase; ACYL-COA-OXIDASE-RXN.x.metaexp.CPD-10262_STEAROYL-COA; acyl coenzyme A oxidase; acyl-CoA oxidase (octadecanoyl-CoA); acyl-CoA:oxygen 2-oxidoreductase; fatty acyl-CoA oxidase; fatty acyl-coenzyme A oxidase): O2 + strcoa = H2O2 + (2E)-Octadecenoyl-CoA
- ModelSEED rxn35684 (acyl-CoA oxidase; ACYL-COA-OXIDASE-RXN.c.metaexp.CPD-10262_STEAROYL-COA; acyl coenzyme A oxidase; acyl-CoA oxidase (octadecanoyl-CoA); acyl-CoA:oxygen 2-oxidoreductase; fatty acyl-CoA oxidase; fatty acyl-coenzyme A oxidase): O2 + strcoa = H2O2 + (2E)-Octadecenoyl-CoA
- VMH HMR_3074: O2 + Stearoyl-CoA (n-C18:0CoA) => Hydrogen peroxide + trans-Octadec-2-enoyl-CoA
